Corynebacterium tuberculostearicum strain DSM 44922 (BioModels MODEL2407310001): Citrate cycle (TCA cycle)
Organism: Corynebacterium tuberculostearicum
7 reactions and 6 genes.
The model assigns no subsystems; reactions are grouped by the KEGG pathway of their KEGG reaction, so a group may be only a fragment of its pathway.

reaction | equation | compartment | EC | gene rule | PMID
Fumarase | Fumarate + H2O <=> L-Malate | cytosol | 4.2.1.2 | WP_179386293.1 | -
Malate dehydrogenase | L-Malate + Nicotinamide adenine dinucleotide <=> H+ + Nicotinamide adenine dinucleotide - reduced + Oxaloacetate | cytosol | 1.1.1.299, 1.1.1.37 | I6I74_RS02605 [WP_179386882_1] | -
Citrate synthase | Acetyl-CoA + H2O + Oxaloacetate => Citrate + Coenzyme A + H+ | cytosol | 2.3.3.1, 2.3.3.16, 2.3.3.3 | WP_179386199.1 | -
Phosphoenolpyruvate carboxykinase (GTP) | GTP + Oxaloacetate => CO2 + GDP + Phosphoenolpyruvate | cytosol | 4.1.1.32 | trmB [WP_179387083_1] | -
Pyruvate carboxylase | ATP + Bicarbonate + Pyruvate => ADP + H+ + Oxaloacetate + Phosphate | cytosol | 6.4.1.1 | WP_179387446.1 | -
Succinyl-CoA:acetate CoA transferase | Acetate + Succinyl-CoA <=> Acetyl-CoA + Succinate | cytosol | 2.8.3.18 | WP_179386945.1 | -
Succinyl-CoA synthetase (ADP-forming) | ATP + Coenzyme A + Succinate <=> ADP + Phosphate + Succinyl-CoA | cytosol | 6.2.1.5 | WP_179386945.1 | -